Reaction: NAD+ + Coenzyme A + Acetaldehyde <-> NADH + H+ + Acetyl-CoA (SABIO-RK)

Burkholderia xenovorans: acetaldehyde dehydrogenase (acetylating) (EC 1.2.1.10), bphJ (Q79AF6), bphI (P51015). Source: Protein-protein interactions and substrate channeling in orthologous and chimeric aldolase-dehydrogenase complexes (PMID 22316175).
  NAD+ + Acetaldehyde + Coenzyme A => Acetyl-CoA + NADH + H+; rate law Michaelis-Menten; recombinant; pH 8, 25 °C; kcat/Km(Acetaldehyde) 730 ± 6 M^-1 s^-1, concentration(Coenzyme A) 0.0001 M, kcat 17.2 ± 0.5 s^-1, concentration(unknown compound) 0.002 mg/ml, concentration(NAD+) 0.0004 M, Km(Acetaldehyde) 0.0236 ± 0.0018 M
Burkholderia xenovorans: acetaldehyde dehydrogenase (acetylating) (EC 1.2.1.10), bphJ (Q79AF6), TTHB246 (Q53WI0), TTHB246 (Q53WI0). Source: Protein-protein interactions and substrate channeling in orthologous and chimeric aldolase-dehydrogenase complexes (PMID 22316175).
  NAD+ + Acetaldehyde + Coenzyme A => Acetyl-CoA + NADH + H+; rate law Michaelis-Menten; recombinant; pH 8, 25 °C; kcat/Km(Acetaldehyde) 140 ± 10 M^-1 s^-1, concentration(NAD+) 0.0004 M, concentration(Coenzyme A) 0.0001 M, Km(Acetaldehyde) 0.0157 ± 0.0013 M, kcat 2.2 ± 0.06 s^-1, concentration(unknown compound) 0.002 mg/ml
Burkholderia xenovorans LB400: acetaldehyde dehydrogenase (acetylating) (EC 1.2.1.10), bphI (P51015), bphJ (Q79AF6), bphI (P51015). Source: Characterization of an aldolase-dehydrogenase complex that exhibits substrate channeling in the polychlorinated biphenyls degradation pathway (PMID 19476337).
  NAD+ + Coenzyme A + Acetaldehyde => H+ + NADH + Acetyl-CoA; rate law Michaelis-Menten; recombinant; pH 8, 25 °C; concentration(Acetaldehyde) 0.00236 to 0.116 M, kcat/Km(Acetaldehyde) 730 ± 6 M s^-1, concentration(Coenzyme A) 0.0001 M, concentration(NAD+) 0.0004 M, Km(Acetaldehyde) 0.0236 ± 0.0018 M, kcat 17.2 ± 0.5 s^-1
  Coenzyme A + NAD+ + Acetaldehyde => NADH + H+ + Acetyl-CoA; rate law Michaelis-Menten; recombinant; pH 8, 25 °C; kcat 14.1 ± 0.2 s^-1, concentration(Acetaldehyde) 0.004 M, concentration(Coenzyme A) 0.0001 M, Km(NAD+) 3.48e-05 ± 1.9e-06 M, kcat/Km(NAD+) 4e+05 ± 2000 M s^-1, concentration(NAD+) 0.0004 M
Clostridium acetobutylicum: butanal dehydrogenase (EC 1.2.1.57).
  H+ + NADH + Acetyl-CoA => Acetaldehyde + Coenzyme A + NAD+; pH 7, 25 °C; Vmax 5.667e-11 mol/s, concentration(NADH) 0.00032 M, concentration(Acetyl-CoA) 0 to 0.0002 M, Km(Acetyl-CoA) 5.5e-05 M, concentration(unknown compound) 0.003 to 0.012 mg/ml
  Coenzyme A + Acetaldehyde + NAD+ => H+ + Acetyl-CoA + NADH; pH 9, 25 °C; Km(Acetaldehyde) 0.0072 M, concentration(Acetaldehyde) 0 to 0.01 M, concentration(unknown compound) 0.0025 to 0.25 mg/ml, concentration(NAD+) 0.001 M, concentration(Coenzyme A) 0.0002 M, Vmax 1e-09 mol/s
Clostridium beijerinckii: acetaldehyde dehydrogenase (acetylating) (EC 1.2.1.10).
  H+ + NADH + Acetyl-CoA => NAD+ + Acetaldehyde + Coenzyme A; rate law Ping Pong; pH 6.5; Vmax/Km(Acetyl-CoA) 0.003667 l g^-1 s^-1, Km(Acetyl-CoA) 0.000154 M, Km(NADH) 8.2e-06 M, concentration(unknown compound) 0.021 mg/ml, Vmax 5.667e-07 mol s^-1 g^-1, Vmax/Km(NADH) 0.07167 l g^-1 s^-1
Thermus thermophilus: acetaldehyde dehydrogenase (acetylating) (EC 1.2.1.10).
  Acetaldehyde + Coenzyme A + NAD+ => Acetyl-CoA + H+ + NADH; rate law Michaelis-Menten; recombinant; pH 8, 25 °C; Km(Acetaldehyde) 0.0055 ± 0.0005 M, concentration(unknown compound) 0.002 mg/ml, concentration(Coenzyme A) 0.0001 M, concentration(NAD+) 0.0004 M, kcat/Km(Acetaldehyde) 1350 ± 120 M^-1 s^-1, kcat 7.4 ± 0.04 s^-1
Thermus thermophilus: acetaldehyde dehydrogenase (acetylating) (EC 1.2.1.10), TTHB247 (Q53WH9), bphI (P51015), TTHB247 (Q53WH9). Source: Protein-protein interactions and substrate channeling in orthologous and chimeric aldolase-dehydrogenase complexes (PMID 22316175).
  NAD+ + Coenzyme A + Acetaldehyde => H+ + Acetyl-CoA + NADH; rate law Michaelis-Menten; recombinant; pH 8, 25 °C; concentration(NAD+) 0.0004 M, concentration(Coenzyme A) 0.0001 M, Km(Acetaldehyde) 0.0094 ± 0.0008 M, concentration(unknown compound) 0.002 mg/ml, kcat/Km(Acetaldehyde) 300 ± 30 M^-1 s^-1, kcat 2.8 ± 0.07 s^-1
Thermus thermophilus: acetaldehyde dehydrogenase (acetylating) (EC 1.2.1.10), TTHB247 (Q53WH9), TTHB246 (Q53WI0), TTHB247 (Q53WH9). Source: Protein-protein interactions and substrate channeling in orthologous and chimeric aldolase-dehydrogenase complexes (PMID 22316175).
  Acetaldehyde + Coenzyme A + NAD+ => Acetyl-CoA + H+ + NADH; rate law Michaelis-Menten; recombinant; pH 8, 25 °C; kcat 3.5 ± 0.01 s^-1, Km(Acetaldehyde) 0.0154 ± 0.0015 M, kcat/Km(Acetaldehyde) 230 ± 30 M^-1 s^-1, concentration(Coenzyme A) 0.0001 M, concentration(NAD+) 0.0004 M, concentration(unknown compound) 0.002 mg/ml